5-methoxy-6-methylbenzimidazolyl adenosylcobamide biosynthesis from adenosylcobinamide-GDP (MetaCyc pathway; reactions matched in BKMS-react)

1. beta-nicotinate D-ribonucleotide + 5-methoxy-6-methylbenzimidazole = 5-methoxy-6-methylbenzimidazole ribotide phosphate + nicotinate + H+
   enzyme: nicotinate-nucleotide-dimethylbenzimidazole phosphoribosyltransferase (EC 2.4.2.21) [Escherichia coli K-12 cobT]
   note: natural substrates, nucleotide
   ids: MetaCyc RXN-19301
2. adenosylcobinamide-GDP + 5-methoxy-6-methylbenzimidazole ribotide phosphate = Coalpha-[alpha-(5-methoxy-6-methylbenzimidazolyl)]-Cobeta-adenosylcobamide 5'-phosphate + GMP + H+
   enzyme: adenosylcobinamide-GDP ribazoletransferase (EC 2.7.8.26) [Escherichia coli K-12 cobS]
   note: natural substrates
   ids: MetaCyc RXN-19305
3. Coalpha-[alpha-(5-methoxy-6-methylbenzimidazolyl)]-Cobeta-adenosylcobamide 5'-phosphate + H2O = Coalpha-[alpha-(5-methoxy-6-methyl-benzimidazolyl)]-Cobeta-adenosylcobamide + phosphate
   enzyme: adenosylcobalamin/alpha-ribazole phosphatase (EC 3.1.3.73) [Escherichia coli K-12 cobC]
   note: natural substrates
   ids: MetaCyc RXN-19322
Gene names in square brackets are Swiss-Prot proteins with that EC number.